MIR30D (microRNA 30d)
Signalling relations curated in SPIKE. Organism: Homo sapiens.

Downstream: MIR30D inhibits (-) GNAI2. Luciferase activity assay [Yao 2010, PMID 20054866]